Text mining of the figure suggests these Homo sapiens genes: CMKLR2, KRAS, HRAS, NRAS, ZC3H12A, GPHA2, CGA, VPS4B, PIK3C3, PIK3R4, SNAP91

Caption: Model for glucose-mediated control of cargo recycling. (A) In glucose-rich conditions, metabolism of the cell is maintained to promote growth, in part through the cAMP synthesis pathway sensed through the GPCR Gpr1 and heterotrimeric G-protein alpha subunit, Gpa2. In glucose conditions, we propose that GPA2 expression is suppressed via the established glucose repression pathway involving Glc7/Reg1 > Snf1 > Mig1. The pheromone signaling and mating pathway, controlled through haploid-specific GPCRs Ste2/Ste3, also functions at the PM via the G-protein alpha subunit, Gpa1. Gpa1 also has a function at endosomes, with PI3kinase subunits Vps15/Vps34 producing PtdIns3P. Surface recycling of PM cargoes is efficient in glucose-replete conditions, via an active and efficient recycling pathway from endosomes back to the surface. (B) Glucose starvation triggers several metabolic changes, including growth arrest sensed via Gpr1. This is accompanied by a reduction in mating response, as the Ste2/3 receptors are down-regulated. The Glc7 > Snf1 pathway results in dephosphorylation and translocation of nuclear repressor Mig1. In consequence, the yeast AP180 clathrin adaptors are transcriptionally up-regulated and induce higher levels of internalization from the PM. Concomitantly, levels of GPA2 are increased, which we propose act as inhibitors of Gpa1-mediated recycling, potentially through sequestering more Gpa1 at the PM and therefore decamping from PI3K at the endosome and disrupting the lipid organization required to efficiently promote recycling.
Paper: Endosomal cargo recycling mediated by Gpa1 and phosphatidylinositol 3-kinase is inhibited by glucose starvation. Kamilla M. E. Laidlaw, et al. Mol Biol Cell. 2022 Apr 1;33(4):ar31. PMC9250360, F6
Pathway figure: Endosomal cargo recycling mediated by Gpa1 and phosphatidylinositol 3-kinase is inhibited by glucose starvation
